Relations of Homo sapiens SSBP4 in Comparative Toxicogenomics Database, through Pathway Commons
Gene-to-gene relations here were derived automatically, often by joining two papers through a shared chemical. They need not mean that one gene acts on the other.

SSBP4 has its expression controlled by TP53 [PMID 19946333].
SSBP4 is affected by (+)-catechin [PMID 24763279]; 4-hydroxyphenyl retinamide [PMID 16671099]; Aflatoxin B2 alpha [PMID 30157460]; Copper [PMID 20971185]; FR900359 [PMID 37730182]; N(alpha)-methyl-L-tryptophan [PMID 31054353]; Resveratrol [PMID 23557933]; acrylamide [PMID 28959563, 32763439]; aflatoxin B1 [PMID 30157460]; benzo[a]pyrene [PMID 27901495]; cadmium atom [PMID 24376830]; copper(II) sulfate [PMID 19549813]; hydralazine [PMID 17183730]; methylmercury chloride [PMID 28001369]; perfluorooctanoic acid [PMID 36326898]; sodium arsenite [PMID 34032870, 37682722]; sunitinib [PMID 31533062]; valproic acid [PMID 17183730, 23179753, 25979313, 27188386, 29154799].